Pathway figure: Comparison of the roles of VEGF and Delta-Notch pathways in angiogenesis and vascular development
Paper: VEGF and Delta-Notch: interacting signalling pathways in tumour angiogenesis. G Thurston, et al. Br J Cancer. 2008 Oct 21;99(8):1204-1209. PMC2570514, F2
Text mining of the figure suggests these Homo sapiens genes: NOTCH3, NOTCH4, NOTCH2, PGF, VEGFD, VEGFB, VEGFC, NOTCH1, VEGFA

Caption: Comparison of the roles of VEGF and Delta-Notch pathways in angiogenesis and vascular development. Vascular endothelial growth factor from hypoxic tumour cells and surrounding tissue provides a signal to endothelial cells (via cell-restricted VEGF receptors) that calls for an increase in vascular function. The Delta-Notch pathway (particularly Dll4) acts within the vasculature to help the endothelial cells respond appropriately to the activating VEGF signal. At least two settings in the developing vasculature apparently utilise VEGF as a driving signal and Delta-Notch to make cell fate decisions: the specialisation of tip cells and stalk cells within the growing front of angiogenic vessels and the specification of arterial cell fate.
